Receptor: KCTD16
Organism: Homo sapiens
Protein name: BTB/POZ domain-containing protein KCTD16

Ligands in cell-cell communication lists:
- gamma-Aminobutyric acid: listed by MEBOCOST; metabolite channel